MNXR181310: alcohol dehydrogenase [NAD(P)+]

Reaction: (S)-linalool (MNXM1106990) + NADP(+) (MNXM5) = (R)-(+)-citronellal (MNXM5387) + NADPH (MNXM738702)
Not balanced or not checked.
Compounds:
- (S)-linalool (MNXM1106990; chebi:98), C10H18O, charge 0, SMILES C=C[C@@](C)(O)CCC=C(C)C
- NADP(+) (MNXM5; chebi:58349), C21H25N7O17P3, charge -3, SMILES NC(=O)C1=CC=C[N+]([C@@H]2O[C@H](COP(=O)([O-])OP(=O)([O-])OC[C@H]3O[C@@H](N4C=NC5=C4N=CN=C5N)[C@H](OP(=O)([O-])[O-])[C@@H]3O)[C@@H](O)[C@H]2O)=C1
- (R)-(+)-citronellal (MNXM5387; chebi:299), C10H18O, charge 0, SMILES CC(C)=CCC[C@@H](C)CC=O
- NADPH (MNXM738702; chebi:57783), C21H26N7O17P3, charge -4, SMILES NC(=O)C1=CN([C@@H]2O[C@H](COP(=O)([O-])OP(=O)([O-])OC[C@H]3O[C@@H](N4C=NC5=C4N=CN=C5N)[C@H](OP(=O)([O-])[O-])[C@@H]3O)[C@@H](O)[C@H]2O)C=CC1
EC numbers: 1.1.1.71 (alcohol dehydrogenase [NAD(P)(+)])

The same reaction in each source database:
- ModelSEED rxn35975 (alcohol dehydrogenase [NAD(P)+]; ALCOHOL-DEHYDROGENASE-NADP+-RXN.c.metaexp.CPD-12885_CPD-8997_NADP_NADPH; alcohol dehydrogenase [NAD(P)]; alcohol:NAD(P)+ oxidoreductase; aldehyde reductase (NADPH/NADH); retinal reductase): NADP + H+ + (+)-Linalool = NADPH + (R)-(+)-Citronellal
